GPR65 (G protein-coupled receptor 65)
Signalling relations curated in SPIKE. Organism: Homo sapiens.

Member of: Rhodopsin-delta (family)